Beta-alanine biosynthesis in Bos taurus (Bovine)

Class: Amino-acid biosynthesis

Member: Dihydropyrimidine dehydrogenase [NADP(+)], gene DPYD, UniProt Q28007, EC 1.3.1.2
  uracil + NADPH + H(+) => 5,6-dihydrouracil + NADP(+) [RHEA:18093]
  thymine + NADPH + H(+) => 5,6-dihydrothymine + NADP(+) [RHEA:58284]
  Cofactors: FAD, FMN, [4Fe-4S] cluster
  Regulation: Inactivated by 5-iodouracil.
  Location: Cytoplasm, cytosol
  Function: Catalyzes the reduction of uracil and thymine in the initial step of reductive pyrimidine catabolism, a pathway that yields beta-alanine from uracil and beta-aminoisobutyrate from thymine (By similarity). Also capable of degrading the chemotherapeutic drug 5-fluorouracil (By similarity).
  Evidence for the pathway: by similarity
